Menaquinone biosynthesis in Escherichia coli O8 (strain IAI1)

Class: Quinol/quinone metabolism

Member: o-succinylbenzoate synthase, gene menC (ECIAI1_2339), UniProt B7M5U4, EC 4.2.1.113
  (1R,6R)-6-hydroxy-2-succinyl-cyclohexa-2,4-diene-1-carboxylate = 2-succinylbenzoate + H2O [RHEA:10196]
  Cofactors: a divalent metal cation
  Function: Converts 2-succinyl-6-hydroxy-2,4-cyclohexadiene-1-carboxylate (SHCHC) to 2-succinylbenzoate (OSB).
  Evidence for the pathway: by sequence model
Member: 2-succinyl-5-enolpyruvyl-6-hydroxy-3-cyclohexene-1-carboxylate synthase, gene menD (ECIAI1_2342), UniProt B7M5U7, EC 2.2.1.9
  isochorismate + 2-oxoglutarate + H(+) = 5-enolpyruvoyl-6-hydroxy-2-succinyl-cyclohex-3-ene-1-carboxylate + CO2 [RHEA:25593]
  Cofactors: Mg(2+), Mn(2+), thiamine diphosphate
  Function: Catalyzes the thiamine diphosphate-dependent decarboxylation of 2-oxoglutarate and the subsequent addition of the resulting succinic semialdehyde-thiamine pyrophosphate anion to isochorismate to yield 2-succinyl-5-enolpyruvyl-6-hydroxy-3-cyclohexene-1-carboxylate (SEPHCHC).
  Evidence for the pathway: by sequence model
Member: 2-succinyl-6-hydroxy-2,4-cyclohexadiene-1-carboxylate synthase, gene menH (ECIAI1_2341), UniProt B7M5U6, EC 4.2.99.20
  5-enolpyruvoyl-6-hydroxy-2-succinyl-cyclohex-3-ene-1-carboxylate = (1R,6R)-6-hydroxy-2-succinyl-cyclohexa-2,4-diene-1-carboxylate + pyruvate [RHEA:25597]
  Function: Catalyzes a proton abstraction reaction that results in 2,5-elimination of pyruvate from 2-succinyl-5-enolpyruvyl-6-hydroxy-3-cyclohexene-1-carboxylate (SEPHCHC) and the formation of 2-succinyl-6-hydroxy-2,4-cyclohexadiene-1-carboxylate (SHCHC).
  Evidence for the pathway: by sequence model

Sub-pathway: menaquinol from 1,4-dihydroxy-2-naphthoate
Step 2 of 2: Ubiquinone/menaquinone biosynthesis C-methyltransferase UbiE, gene ubiE (ECIAI1_4028), UniProt B7M638, EC 2.1.1.163, 2.1.1.201
  a 2-demethylmenaquinol + S-adenosyl-L-methionine = a menaquinol + S-adenosyl-L-homocysteine + H(+) [RHEA:42640]
  a 2-methoxy-6-(all-trans-polyprenyl)benzene-1,4-diol + S-adenosyl-L-methionine = a 5-methoxy-2-methyl-3-(all-trans-polyprenyl)benzene-1,4-diol + S-adenosyl-L-homocysteine + H(+) [RHEA:28286]
  Function: Methyltransferase required for the conversion of demethylmenaquinol (DMKH2) to menaquinol (MKH2) and the conversion of 2-polyprenyl-6-methoxy-1,4-benzoquinol (DDMQH2) to 2-polyprenyl-3-methyl-6-methoxy-1,4-benzoquinol (DMQH2).
  Evidence for the pathway: by sequence model
